Organism: Homo sapiens
Source: miRTarBase
Content: experimentally tested microRNA to target interactions; genes are those of the organism named

Weak evidence from HITS-CLIP, PMID 19536157 (6):
MAT1A, KCNS2, MTMR6, KCNJ6, GPR132, PABPC1

Weak evidence from HITS-CLIP, PMID 22927820 (2):
- PKD1 (polycystin 1, transient receptor potential channel interacting)
- HNRNPU (heterogeneous nuclear ribonucleoprotein U)

Weak evidence from HITS-CLIP, PMID 23313552 (5):
CCDC71L, RPL22, SFT2D3, INSIG1, SEC24A

Weak evidence from HITS-CLIP, PMID 23824327 (15):
- CD40LG (CD40 ligand)
- DCP2 (decapping mRNA 2)
- DDHD1 (DDHD domain containing 1)
- FMO4 (flavin containing dimethylaniline monoxygenase 4)
- INTS2 (integrator complex subunit 2)
- KIAA0408 (KIAA0408)
- LRIG2 (leucine rich repeats and immunoglobulin like domains 2)
- MTCL3 (MTCL family member 3)
- MTX3 (metaxin 3)
- NOS1AP (nitric oxide synthase 1 adaptor protein)
- POLA2 (DNA polymerase alpha 2, accessory subunit)
- SLC25A45 (solute carrier family 25 member 45)
- SMOC1 (SPARC related modular calcium binding 1)
- TRPC4AP (transient receptor potential cation channel subfamily C member 4 associated protein)
- UPF3A (UPF3A regulator of nonsense mediated mRNA decay)

Weak evidence from HITS-CLIP, PMID 24906430 (2):
FEM1A, ERBB2

Weak evidence from HITS-CLIP, PMID 28735896 (1):
CMTM6

Weak evidence from PAR-CLIP, PMID 20371350 (1):
- RNPS1 (RNA binding protein with serine rich domain 1)

Weak evidence from PAR-CLIP, PMID 21572407 (6):
FICD DYNLL2 PRR14L PPIC GFPT1 DNAJC28

Weak evidence from PAR-CLIP, PMID 22012620 (8):
KIAA1549, MKNK2, PARD6B, PRIM1, RDH11, RELCH, RND2, ZNF704

Weak evidence from PAR-CLIP, PMID 22100165 (3):
- ANTXR2 (ANTXR cell adhesion molecule 2)
- CADM2 (cell adhesion molecule 2)
- SRP68 (signal recognition particle 68)

Weak evidence from PAR-CLIP, PMID 22291592 (1):
INO80B

Weak evidence from PAR-CLIP, PMID 23446348 (2):
TOMM5 LSM14A

Weak evidence from PAR-CLIP, PMID 23592263 (4):
- ANKRD33B (ankyrin repeat domain 33B)
- GABARAP (GABA type A receptor-associated protein)
- TMOD3 (tropomodulin 3)
- GNAS (GNAS complex locus)

Weak evidence from PAR-CLIP, PMID 24398324 (2):
- EPHA2 (EPH receptor A2)
- NRBP1 (nuclear receptor binding protein 1)

Weak evidence from PAR-CLIP, PMID 26701625 (3):
AMOTL2 MIER2 SESN1

Weak evidence from PAR-CLIP, PMID 27292025 (3):
GINS2, PPEF1, SUFU

microRNA: hsa-miR-888-3p
